RHEA:54560: a 5'-end adenosine-5'-diphospho-5'-ribonucleotide-tRNA(His) + GTP = a 5'-end triphospho-guanosine-ribonucleotide-tRNA(His) + AMP + H(+)

Left side:
- a 5'-end adenosine-5'-diphospho-5'-ribonucleotide-tRNA(His): GENERIC:13932; reactive part adenosine-5'-diphospho-5'-(ribonucleotide) residue (CHEBI:138280)
- GTP [GTP(4−)]: CHEBI:37565; formula C10H12N5O14P3, charge -4; SMILES Nc1nc2c(ncn2[C@@H]2O[C@H](COP(=O)([O-])OP(=O)([O-])OP(=O)([O-])[O-])[C@@H](O)[C@H]2O)c(=O)[nH]1
Right side:
- a 5'-end triphospho-guanosine-ribonucleotide-tRNA(His): GENERIC:13931; reactive part 5'-triphospho-guanosine-ribonucleotide residue (CHEBI:138278)
- AMP [adenosine 5'-monophosphate(2−)]: CHEBI:456215; formula C10H12N5O7P, charge -2; SMILES Nc1ncnc2c1ncn2[C@@H]1O[C@H](COP(=O)([O-])[O-])[C@@H](O)[C@H]1O
- H(+) [hydron]: CHEBI:15378; formula H, charge 1; SMILES [H+]
Reaction SMILES (left to right): *O[C@H]1[C@@H](O)[C@H](*)O[C@@H]1COP(=O)([O-])OP(=O)([O-])OC[C@H]1O[C@@H](N2/C=N\C3=C2N=CN=C3N)[C@H](O)[C@@H]1O.NC1=NC2=C(N=CN2[C@@H]2O[C@H](COP(=O)([O-])OP(=O)([O-])OP(=O)([O-])[O-])[C@@H](O)[C@H]2O)C(=O)N1>>*O[C@H]1[C@@H](O)[C@H](*)O[C@@H]1COP(=O)([O-])O[C@H]1[C@@H](O)[C@H](N2/C=N\C3=C2N=C(N)NC3=O)O[C@@H]1COP(=O)([O-])OP(=O)([O-])OP(=O)([O-])[O-].NC1=NC=NC2=C1N=CN2[C@@H]1O[C@H](COP(=O)([O-])[O-])[C@@H](O)[C@H]1O.[H+]
Status: approved, chemically balanced.
Cross-references: MetaCyc RXN-12504
Comment: RHEA:54560 part of RHEA:54564
Specific form of: a 5'-end adenosine-5'-diphospho-5'-ribonucleotide-RNA + a ribonucleoside 5'-triphosphate = a 5'-end NTP-ribonucleotide-RNA + AMP + H(+) (RHEA:57536)

Literature: PMID:21059936
